Organism: Mycobacterium sp. (strain JLS)

Sub-pathway: L-valine from pyruvate
Step 2 of 4: Ketol-acid reductoisomerase (NADP(+)), gene ilvC (Mjls_1888), UniProt A3PXP9, EC 1.1.1.86
  (2R)-2,3-dihydroxy-3-methylbutanoate + NADP(+) = (2S)-2-acetolactate + NADPH + H(+) [RHEA:22068]
  (2R,3R)-2,3-dihydroxy-3-methylpentanoate + NADP(+) = (S)-2-ethyl-2-hydroxy-3-oxobutanoate + NADPH + H(+) [RHEA:13493]
  Cofactors: Mg(2+)
  Evidence for the pathway: by sequence model
Step 3 of 4: Dihydroxy-acid dehydratase, gene ilvD (Mjls_0136), UniProt A3PSS2, EC 4.2.1.9
  (2R)-2,3-dihydroxy-3-methylbutanoate => 3-methyl-2-oxobutanoate + H2O [RHEA:24809]
  (2R,3R)-2,3-dihydroxy-3-methylpentanoate => (S)-3-methyl-2-oxopentanoate + H2O [RHEA:27694]
  Cofactors: [2Fe-2S] cluster, Mg(2+)
  Function: Functions in the biosynthesis of branched-chain amino acids. Catalyzes the dehydration of (2R,3R)-2,3-dihydroxy-3-methylpentanoate (2,3-dihydroxy-3-methylvalerate) into 2-oxo-3-methylpentanoate (2-oxo-3-methylvalerate) and of (2R)-2,3-dihydroxy-3-methylbutanoate (2,3-dihydroxyisovalerate) into 2-oxo-3-methylbutanoate (2-oxoisovalerate), the penultimate precursor to L-isoleucine and L-valine, respectively.
  Evidence for the pathway: by sequence model

Pathway: L-valine biosynthesis (amino-acid biosynthesis) in Mycobacterium sp. (strain JLS).
